Caption: The tryptophan and non-tryptophan dependent auxin biosynthesis pathways of microorganisms found in current research. Blue dashed circle: microbial cells; black solid pointed tip: known IAA microbial synthesis pathway; black dashed tip: unknown IAA microbial synthesis pathway; explosive: IAA synthetic precursor; square: IAA synthetic intermediate; hexagonal: IAA; oval shape: IAA synthesis-related enzymes; yellow: TAM pathway; blue: IPA pathway; green: TSO pathway; orange: IAM pathway; grey: IAN pathway; and purple: non-tryptophan-dependent pathway
Paper: Biosynthetic Pathways and Functions of Indole-3-Acetic Acid in Microorganisms. Jintian Tang, et al. Microorganisms. 2023 Aug;11(8). PMC10459833, F1
Pathway figure: Tryptophan and non-tryptophan dependent auxin biosynthesis pathways of microorganisms found in current research
